# hsa-miR-515-5p

Organism: Mus musculus
Source: miRTarBase
Content: experimentally tested microRNA to target interactions; genes are those of the organism named

Weak evidence from HITS-CLIP聽, PMID 24038734 (1):
- Vav3 (vav guanine nucleotide exchange factor 3)
